CUL5 (Homo sapiens): relations recorded in Comparative Toxicogenomics Database
Gene-to-gene relations here were derived automatically, often by joining two papers through a shared chemical. They need not mean that one gene acts on the other.

CUL5 has its expression controlled by NOG [PMID 27188386].
CUL5 has its state changed by AQP7 [PMID 11972053, 32406909]; AQP9 [PMID 11972053, 19341753, 32406909]; AS3MT [PMID 28537708, 32406909]; CTSL [PMID 23968587, 32406909]; GSTO1 [PMID 16930657, 32406909]; PNP [PMID 12928150, 19248796, 32406909]; SLCO1B1 [PMID 16479312, 32406909].
CUL5 is affected by 5-fluorouracil [PMID 16557594]; Arsenic Trioxide [PMID 17530438]; Lactic Acid [PMID 30851411]; Resveratrol [PMID 20949323, 23557933]; all-trans-retinoic acid [PMID 17045167]; aristolochic acid A [PMID 33212167]; arsenite(3-) [PMID 32406909]; bathocuproine disulfonic acid [PMID 15477007]; benzo[a]pyrene [PMID 15034205, 20064835, 27901495]; benzo[a]pyrene diol epoxide I [PMID 19150397]; bisphenol A [PMID 20678512]; dicrotophos [PMID 28302478]; dorsomorphin [PMID 27188386]; doxorubicin [PMID 29803840]; geldanamycin [PMID 26705709]; ionomycin [PMID 15477007]; ivermectin [PMID 32959892]; paracetamol [PMID 21420995, 33387578]; phenylmercury acetate [PMID 26272509, 27188386]; phorbol 13-acetate 12-myristate [PMID 15477007]; potassium chromate [PMID 22714537]; pyrrolidine dithiocarbamate [PMID 15477007]; temozolomide [PMID 31758290]; testosterone enanthate [PMID 17440010]; trichostatin A [PMID 28542535].
CUL5 is affected by valproic acid [PMID 23179753].
CUL5 is in a complex with G3BP1.